AseR - Bacillales
Bacillales, RegPrecise 3

Biological process: Arsenic resistance
Effector: Arsenite
Regulator family: ArsR
Regulator type: Transcription factor
Regulation mode: repressor
Genomes: Bacillus clausii KSM-K16 (3 genes); Oceanobacillus iheyensis HTE831 (3 genes); Bacillus subtilis subsp. subtilis str. 168 (2 genes); Geobacillus kaustophilus HTA426 (6 genes); Bacillus halodurans C-125 (3 genes); Bacillus licheniformis DSM 13 (2 genes); Bacillus amyloliquefaciens FZB42 (2 genes); Anoxybacillus flavithermus WK1 (3 genes)
Most common sites: TATATTAGCATTTACTTATATA, AACATAAGCATTGACTTATATA, TATATAAGCAAATGCTTATATA, TATATAAATAAAAGTTTATATA, TATATAACGATTTGCTTATATA, TATATAAGTACTTAATTATATA

Regulated gene orthologs, most conserved first:
- aseR (Transcriptional regulator of arsenic resistance, ArsR family): 7 of 8 genomes (ABC0835, OB2425, BSU05330, GK3224, BH3000, RBAM_035850, Aflv_1412)
- aseA (Arsenic efflux pump protein): 7 of 8 genomes (ABC0836, OB2424, BSU05340, BH2999, BLi02123, RBAM_035860, Aflv_1413)
- arsC (Arsenate reductase (EC 1.20.4.1)): 6 of 8 genomes (ABC0837, OB2423, GK3222, BH2998, BLi02122, Aflv_1414)
- arsB (Arsenite efflux transporter): 1 of 8 genomes (GK3223)
